Transport, Outer Membrane Porin in an organism that the file does not name (part 2 of 2)
Subsystem of OptFlux repository model Nmb_iTM560, a genome-scale metabolic model of an organism that the file does not name. It holds 239 reactions and 3 genes.
The model file names no subsystems; reactions are grouped by the subsystem or pathway that their identifiers have in BiGG, VMH, KEGG or MetaCyc, so a group may be only a fragment of its pathway.

reaction | equation | compartment | EC | gene rule | PMID
Glycerol transport via diffusion (extracellular to periplasm) | Glycerol [extracellular space] <-> Glycerol [periplasm] | several | - | NMB1429 or NMB2039 | -
Glycine transport via diffusion (extracellular to periplasm) | Glycine [extracellular space] <-> Glycine [periplasm] | several | - | NMB1429 or NMB2039 | -
GMP transport via diffusion (extracellular to periplasm) | GMP C10H12N5O8P [extracellular space] <-> GMP C10H12N5O8P [periplasm] | several | - | NMB1429 or NMB2039 | -
Guanosine transport via diffusion (extracellular to periplasm) | Guanosine [extracellular space] <-> Guanosine [periplasm] | several | - | NMB1429 or NMB2039 | -
Glutathione (ox) transport via diffusion (extracellular to periplasm) | Oxidized glutathione [extracellular space] <-> Oxidized glutathione [periplasm] | several | - | NMB1429 or NMB2039 | -
Glutathione transport via diffusion (extracellular to periplasm) | Reduced glutathione [extracellular space] <-> Reduced glutathione [periplasm] | several | - | NMB1429 or NMB2039 | -
GTP transport via diffusion (extracellular to periplasm) | GTP C10H12N5O14P3 [extracellular space] <-> GTP C10H12N5O14P3 [periplasm] | several | - | NMB1429 or NMB2039 | -
Hydrogen peroxide transport via diffusion (external) | Hydrogen peroxide [extracellular space] <-> Hydrogen peroxide [periplasm] | several | - | NMB1429 or NMB2039 | -
H2O transport via diffusion (extracellular to periplasm) | H2O [extracellular space] <-> H2O [periplasm] | several | - | Sgene | -
H2s transport via diffusion (extracellular to periplasm) | Hydrogen sulfide [extracellular space] <-> Hydrogen sulfide [periplasm] | several | - | NMB1429 or NMB2039 | -
Hydrogen transport via diffusion (extracellular to periplasm) | Hydrogen [extracellular space] <-> Hydrogen [periplasm] | several | - | NMB1429 or NMB2039 | -
3-hydroxycinnamic acid transport via diffusion (extracellular to periplasm) | 3-hydroxycinnamic acid [extracellular space] <-> 3-hydroxycinnamic acid [periplasm] | several | - | NMB1429 or NMB2039 | -
Mercury (Hg+2) transport via diffusion (extracellular to periplasm) | Mercury charged 2 Hg [extracellular space] <-> Mercury charged 2 Hg [periplasm] | several | - | NMB1429 or NMB2039 | -
L-histidine transport via diffusion (extracellular to periplasm) | L-Histidine [extracellular space] <-> L-Histidine [periplasm] | several | - | NMB1429 or NMB2039 | -
L-homoserine transport via diffusion (extracellular to periplasm) | L-Homoserine [extracellular space] <-> L-Homoserine [periplasm] | several | - | NMB1429 or NMB2039 | -
3-(3-hydroxyphenyl)propionate transport via diffusion (extracellular to periplasm) | 3-(3-hydroxy-phenyl)propionate [extracellular space] <-> 3-(3-hydroxy-phenyl)propionate [periplasm] | several | - | NMB1429 or NMB2039 | -
Proton transport via diffusion (extracellular to periplasm) | H+ [extracellular space] <-> H+ [periplasm] | several | - | NMB1429 or NMB2039 | -
Hexanoate transport via diffusion (extracellular to periplasm) | Hexanoate (n-C6:0) [extracellular space] <-> Hexanoate (n-C6:0) [periplasm] | several | - | NMB1429 or NMB2039 | -
Hypoxanthine transport via diffusion (extracellular to periplasm) | Hypoxanthine [extracellular space] <-> Hypoxanthine [periplasm] | several | - | NMB1429 or NMB2039 | -
L-idonate transport via diffusion (extracellular to periplasm) | L-Idonate [extracellular space] <-> L-Idonate [periplasm] | several | - | NMB1429 or NMB2039 | -
L-isoleucine transport via diffusion (extracellular to periplasm) | L-Isoleucine [extracellular space] <-> L-Isoleucine [periplasm] | several | - | NMB1429 or NMB2039 | -
IMP transport via diffusion (extracellular to periplasm) | IMP C10H11N4O8P [extracellular space] <-> IMP C10H11N4O8P [periplasm] | several | - | NMB1429 or NMB2039 | -
Indole transport via diffusion (extracellular to periplasm) | Indole [extracellular space] <-> Indole [periplasm] | several | - | NMB1429 or NMB2039 | -
Inositol transport via diffusion (extracellular to periplasm) | Myo-Inositol [extracellular space] <-> Myo-Inositol [periplasm] | several | - | NMB1429 or NMB2039 | -
Isethionate transport via diffusion (extracellular to periplasm) | Isethionic acid [extracellular space] <-> Isethionic acid [periplasm] | several | - | NMB1429 or NMB2039 | -
Potassium transport via diffusion (extracellular to periplasm) | Potassium [extracellular space] <-> Potassium [periplasm] | several | - | NMB1429 or NMB2039 | -
L-lactate transport via diffusion (extracellular to periplasm) | L-Lactate [extracellular space] <-> L-Lactate [periplasm] | several | - | NMB1429 or NMB2039 | -
Lactose transport via diffusion (extracellular to periplasm) | Lactose C12H22O11 [extracellular space] <-> Lactose C12H22O11 [periplasm] | several | - | NMB1429 or NMB2039 | -
L-leucine transport via diffusion (extracellular to periplasm) | L-Leucine [extracellular space] <-> L-Leucine [periplasm] | several | - | NMB1429 or NMB2039 | -
L-lysine transport via diffusion (extracellular to periplasm) | L-Lysine [extracellular space] <-> L-Lysine [periplasm] | several | - | NMB1429 or NMB2039 | -
L-Lyxose transport via diffusion (extracellular to periplasm) | L-Lyxose [extracellular space] <-> L-Lyxose [periplasm] | several | - | NMB1429 or NMB2039 | -
D-Malate transport via diffusion (extracellular to periplasm) | D-Malate [extracellular space] <-> D-Malate [periplasm] | several | - | NMB1429 or NMB2039 | -
Malate transport via diffusion (extracellular to periplasm) | L-Malate [extracellular space] <-> L-Malate [periplasm] | several | - | NMB1429 or NMB2039 | -
Mannose 6-phosphate transport via diffusion (extracellular to periplasm) | D-Mannose 6-phosphate [extracellular space] <-> D-Mannose 6-phosphate [periplasm] | several | - | NMB1429 or NMB2039 | -
2-O-alpha-mannosyl-D-glycerate transport via diffusion (extracellular to periplasm) | 2(alpha-D-Mannosyl)-D-glycerate [extracellular space] <-> 2(alpha-D-Mannosyl)-D-glycerate [periplasm] | several | - | NMB1429 or NMB2039 | -
D-mannose transport via diffusion (extracellular to periplasm) | D-Mannose [extracellular space] <-> D-Mannose [periplasm] | several | - | NMB1429 or NMB2039 | -
Melibiose transport via diffusion (extracellular to periplasm) | Melibiose C12H22O11 [extracellular space] <-> Melibiose C12H22O11 [periplasm] | several | - | NMB1429 or NMB2039 | -
D-methionine transport via diffusion (extracellular to periplasm) | D-Methionine [extracellular space] <-> D-Methionine [periplasm] | several | - | NMB1429 or NMB2039 | -
L-methionine S-oxide diffusion (extracellular) | L-Methionine Sulfoxide [extracellular space] <-> L-Methionine Sulfoxide [periplasm] | several | - | NMB1429 or NMB2039 | -
L-methionine R-oxide diffusion (extracellular) | L-methionine-R-sulfoxide [extracellular space] <-> L-methionine-R-sulfoxide [periplasm] | several | - | NMB1429 or NMB2039 | -
L-methionine transport via diffusion (extracellular to periplasm) | L-Methionine [extracellular space] <-> L-Methionine [periplasm] | several | - | NMB1429 or NMB2039 | -
Magnesium (Mg+2) transport via diffusion (extracellular to periplasm) | Magnesium [extracellular space] <-> Magnesium [periplasm] | several | - | NMB1429 or NMB2039 | -
S-methyl-L-methionine transport via diffusion (extracellular to periplasm) | S-Methyl-L-methionine [extracellular space] <-> S-Methyl-L-methionine [periplasm] | several | - | NMB1429 or NMB2039 | -
Mannitol transport via diffusion (extracellular to periplasm) | D-Mannitol [extracellular space] <-> D-Mannitol [periplasm] | several | - | NMB1429 or NMB2039 | -
Manganese (Mn+2) transport via diffusion (extracellular to periplasm) | Manganese [extracellular space] <-> Manganese [periplasm] | several | - | NMB1429 or NMB2039 | -
Molybdate transport via diffusion (extracellular to periplasm) | Molybdate [extracellular space] <-> Molybdate [periplasm] | several | - | NMB1429 or NMB2039 | -
Methanesulfonate transport via diffusion (extracellular to periplasm) | Methanesulfonate [extracellular space] <-> Methanesulfonate [periplasm] | several | - | NMB1429 or NMB2039 | -
Nitrious oxide transport via diffusion (extracellular to periplasm) | Nitrous oxide [extracellular space] <-> Nitrous oxide [periplasm] | several | - | NMB1429 or NMB2039 | -
Nicotinic acid transport via diffusion (extracellular to periplasm) | Nicotinate [extracellular space] <-> Nicotinate [periplasm] | several | - | NMB1429 or NMB2039 | -
Sodium transport via diffusion (extracellular to periplasm) | Sodium [extracellular space] <-> Sodium [periplasm] | several | - | NMB1429 or NMB2039 | -
Ammonia transport via diffusion (extracellular to periplasm) | Ammonium [extracellular space] <-> Ammonium [periplasm] | several | - | NMB1429 or NMB2039 | -
Nickel transport via diffusion (extracellular to periplasm) | Nickel [extracellular space] <-> Nickel [periplasm] | several | - | NMB1429 or NMB2039 | -
NMN transport via diffusion (extracellular to periplasm) | NMN C11H14N2O8P [extracellular space] <-> NMN C11H14N2O8P [periplasm] | several | - | NMB1429 or NMB2039 | -
Nitrite transport via diffusion (extracellular to periplasm) | Nitrite [extracellular space] <-> Nitrite [periplasm] | several | - | NMB1429 or NMB2039 | -
Nitrate transport via diffusion (extracellular to periplasm) | Nitrate [extracellular space] <-> Nitrate [periplasm] | several | - | NMB1429 or NMB2039 | -
Nitric oxide transport via diffusion (extracellular to periplasm) | Nitric oxide [extracellular space] <-> Nitric oxide [periplasm] | several | - | NMB1429 or NMB2039 | -
Superoxide anion transport via diffusion (extracellular to periplasm) | Superoxide anion [extracellular space] <-> Superoxide anion [periplasm] | several | - | NMB1429 or NMB2039 | -
Oxygen transport via diffusion (extracellular to periplasm) | O2 [extracellular space] <-> O2 [periplasm] | several | - | NMB1429 or NMB2039 | -
Oxaloacetate transport via diffusion extracellular to periplasm | Oxaloacetate [extracellular space] <-> Oxaloacetate [periplasm] | several | 5.3.2.2 | NMB1429 or NMB2039 | -
Octanoate transport via diffusion (extracellular to periplasm) | Octanoate (n-C8:0) [extracellular space] <-> Octanoate (n-C8:0) [periplasm] | several | - | NMB1429 or NMB2039 | -
Ornithine transport via diffusion (extracellular to periplasm) | Ornithine [extracellular space] <-> Ornithine [periplasm] | several | - | NMB1429 or NMB2039 | -
Orotate transport via diffusion (extracellular to periplasm) | Orotate C5H3N2O4 [extracellular space] <-> Orotate C5H3N2O4 [periplasm] | several | - | NMB1429 or NMB2039 | -
Phenethylacetaldehyde transport via diffusion (extracellular to periplasm) | Phenylacetaldehyde [extracellular space] <-> Phenylacetaldehyde [periplasm] | several | - | NMB1429 or NMB2039 | -
Phenethylamine transport via diffusion (extracellular to periplasm) | Phenethylamine [extracellular space] <-> Phenethylamine [periplasm] | several | - | NMB1429 or NMB2039 | -
L-phenylalanine transport via diffusion (extracellular to periplasm) | L-Phenylalanine [extracellular space] <-> L-Phenylalanine [periplasm] | several | - | NMB1429 or NMB2039 | -
Phosphate transport via diffusion (extracellular to periplasm) | Phosphate [extracellular space] <-> Phosphate [periplasm] | several | - | NMB1429 or NMB2039 | -
Pantothenate transport via diffusion (extracellular to periplasm) | pnto_R [extracellular space] <-> pnto_R [periplasm] | several | - | NMB1429 or NMB2039 | -
Propanal transport via diffusion (extracellular to periplasm) | Propanal [extracellular space] <-> Propanal [periplasm] | several | - | NMB1429 or NMB2039 | -
Propionate transport via diffusion | Propionate (n-C3:0) [extracellular space] <-> Propionate (n-C3:0) [periplasm] | several | - | NMB1429 or NMB2039 | -
3-phenylpropionate transport via diffusion (extracellular to periplasm) | Phenylpropanoate [extracellular space] <-> Phenylpropanoate [periplasm] | several | - | NMB1429 or NMB2039 | -
Phosphonate transport via diffusion (extracellular to periplasm) | Phosphonate [extracellular space] <-> Phosphonate [periplasm] | several | - | NMB1429 or NMB2039 | -
L-Prolinylglycine transport via diffusion (extracellular to periplasm) | L-Prolinylglycine [extracellular space] <-> L-Prolinylglycine [periplasm] | several | - | NMB1429 or NMB2039 | -
L-proline transport via diffusion (extracellular to periplasm) | L-Proline [extracellular space] <-> L-Proline [periplasm] | several | - | NMB1429 or NMB2039 | -
Psicoselysine transporter via diffusion (extracellular) | Psicoselysine [extracellular space] <-> Psicoselysine [periplasm] | several | - | NMB1429 or NMB2039 | -
Phospho-L-serine transport via diffusion (extracellular to periplasm) | O-Phospho-L-serine [extracellular space] <-> O-Phospho-L-serine [periplasm] | several | - | NMB1429 or NMB2039 | -
Putrescine transport via diffusion (extracellular to periplasm) | Putrescine [extracellular space] <-> Putrescine [periplasm] | several | - | NMB1429 or NMB2039 | -
Pyruvate transport via diffusion (extracellular to periplasm) | Pyruvate [extracellular space] <-> Pyruvate [periplasm] | several | - | NMB1429 or NMB2039 | -
Ribose 5-phosphate transport via diffusion (extracellular to periplasm) | Alpha-D-Ribose 5-phosphate [extracellular space] <-> Alpha-D-Ribose 5-phosphate [periplasm] | several | - | NMB1429 or NMB2039 | -
Ribose transport via diffusion (extracellular to periplasm) | D-Ribose [extracellular space] <-> D-Ribose [periplasm] | several | - | NMB1429 or NMB2039 | -
L-rhamnose transport via diffusion (extracellular to periplasm) | L-Rhamnose [extracellular space] <-> L-Rhamnose [periplasm] | several | - | NMB1429 or NMB2039 | -
D-sorbitol transport via diffusion (extracellular to periplasm) | D-Sorbitol [extracellular space] <-> D-Sorbitol [periplasm] | several | - | NMB1429 or NMB2039 | -
L-serine transport via diffusion (extracellular to periplasm) | L-Serine [extracellular space] <-> L-Serine [periplasm] | several | - | NMB1429 or NMB2039 | -
Shikimate transport via diffusion (extracellular to periplasm) | Shikimate [extracellular space] <-> Shikimate [periplasm] | several | - | NMB1429 or NMB2039 | -
SO2 transport via diffusion (extracellular to periplasm) | Sulfur dioxide [extracellular space] <-> Sulfur dioxide [periplasm] | several | - | NMB1429 or NMB2039 | -
Sulfite transport via diffusion (extracellular to periplasm) | Sulfite [extracellular space] <-> Sulfite [periplasm] | several | - | NMB1429 or NMB2039 | -
Sulfate transport via diffusion (extracellular to periplasm) | Sulfate [extracellular space] <-> Sulfate [periplasm] | several | - | NMB1429 or NMB2039 | -
Spermidine transport via diffusion (extracellular to periplasm) | Spermidine [extracellular space] <-> Spermidine [periplasm] | several | - | NMB1429 or NMB2039 | -
Succinate transport via diffusion (extracellular to periplasm) | Succinate [extracellular space] <-> Succinate [periplasm] | several | - | NMB1429 or NMB2039 | -
Sucrose transport transport via diffusion (extracellular to periplasm) | Sucrose C12H22O11 [extracellular space] <-> Sucrose C12H22O11 [periplasm] | several | - | NMB1429 or NMB2039 | -
Sulfoaceate transport via diffusion (extracellular to periplasm) | Sulfoacetate [extracellular space] <-> Sulfoacetate [periplasm] | several | - | NMB1429 or NMB2039 | -
Tartrate transport via diffusion (extracellular to periplasm) | L-tartrate [extracellular space] <-> L-tartrate [periplasm] | several | - | NMB1429 or NMB2039 | -
Taurine transport via diffusion (extracellular to periplasm) | Taurine C2H7NO3S [extracellular space] <-> Taurine C2H7NO3S [periplasm] | several | - | NMB1429 or NMB2039 | -
Thiocyanate transport via diffusion (extracellular to periplasm) | Thiocyanate [extracellular space] <-> Thiocyanate [periplasm] | several | - | NMB1429 or NMB2039 | -
Thymidine transport via diffusion (extracellular to periplasm) | Thymidine C10H14N2O5 [extracellular space] <-> Thymidine C10H14N2O5 [periplasm] | several | - | NMB1429 or NMB2039 | -
Thiamine transport via diffusion (extracellular to periplasm) | Thiamin [extracellular space] <-> Thiamin [periplasm] | several | - | NMB1429 or NMB2039 | -
Phospho-L-threonine transport via diffusion (extracellular to periplasm) | L-Threonine O-3-phosphate [extracellular space] <-> L-Threonine O-3-phosphate [periplasm] | several | - | NMB1429 or NMB2039 | -
L-threonine transport via diffusion (extracellular to periplasm) | L-Threonine [extracellular space] <-> L-Threonine [periplasm] | several | - | NMB1429 or NMB2039 | -
Thymine transport via diffusion (extracellular to periplasm) | Thymine C5H6N2O2 [extracellular space] <-> Thymine C5H6N2O2 [periplasm] | several | - | NMB1429 or NMB2039 | -
Trimethylamine N-oxide transport via diffusion (extracellular to periplasm) | Trimethylamine N-oxide [extracellular space] <-> Trimethylamine N-oxide [periplasm] | several | - | NMB1429 or NMB2039 | -
Trimethylamine transport via diffusion (extracellular to periplasm) | Trimethylamine [extracellular space] <-> Trimethylamine [periplasm] | several | - | NMB1429 or NMB2039 | -
Trehalose transport via diffusion (extracellular to periplasm) | Trehalose [extracellular space] <-> Trehalose [periplasm] | several | - | NMB1429 or NMB2039 | -
L-tryptophan transport via diffusion (extracellular to periplasm) | L-Tryptophan [extracellular space] <-> L-Tryptophan [periplasm] | several | - | NMB1429 or NMB2039 | -
Thiosulfate transport via diffusion (extracellular to periplasm) | Thiosulfate [extracellular space] <-> Thiosulfate [periplasm] | several | - | NMB1429 or NMB2039 | -
Tungstate transport via diffusion (extracellular to periplasm) | Tungstate [extracellular space] <-> Tungstate [periplasm] | several | - | NMB1429 or NMB2039 | -
Tyramine transport via diffusion (extracellular to periplasm) | Tyramine [extracellular space] <-> Tyramine [periplasm] | several | - | NMB1429 or NMB2039 | -
Phopho-L-tyrosine transport via diffusion (extracellular to periplasm) | Phosphotyrosine [extracellular space] <-> Phosphotyrosine [periplasm] | several | - | NMB1429 or NMB2039 | -
L-tyrosine transport via diffusion (extracellular to periplasm) | L-Tyrosine [extracellular space] <-> L-Tyrosine [periplasm] | several | - | NMB1429 or NMB2039 | -
UDP-N-acetyl-D-glucosamine transport via diffusion (extracellular to periplasm) | UDP-N-acetyl-D-glucosamine [extracellular space] <-> UDP-N-acetyl-D-glucosamine [periplasm] | several | - | NMB1429 or NMB2039 | -
UDP-N-acetyl-D-galactosamine transport via diffusion (extracellular to periplasm) | UDP-N-acetyl-D-galactosamine [extracellular space] <-> UDP-N-acetyl-D-galactosamine [periplasm] | several | - | NMB1429 or NMB2039 | -
UDPgalactose transport via diffusion (extracellular to periplasm) | UDPgalactose [extracellular space] <-> UDPgalactose [periplasm] | several | - | NMB1429 or NMB2039 | -
UDP-D-glucuronate transport via diffusion (extracellular to periplasm) | UDP-D-glucuronate [extracellular space] <-> UDP-D-glucuronate [periplasm] | several | - | NMB1429 or NMB2039 | -
UDPglucose transport via diffusion (extracellular to periplasm) | UDPglucose [extracellular space] <-> UDPglucose [periplasm] | several | - | NMB1429 or NMB2039 | -
UMP transport via diffusion (extracellular to periplasm) | UMP C9H11N2O9P [extracellular space] <-> UMP C9H11N2O9P [periplasm] | several | - | NMB1429 or NMB2039 | -
Uracil transport via diffusion (extracellular to periplasm) | Uracil [extracellular space] <-> Uracil [periplasm] | several | - | NMB1429 or NMB2039 | -
Urea transport via diffusion (extracellular to periplasm) | Urea CH4N2O [extracellular space] <-> Urea CH4N2O [periplasm] | several | - | NMB1429 or NMB2039 | -
L-valine transport via diffusion (extracellular to periplasm) | L-Valine [extracellular space] <-> L-Valine [periplasm] | several | - | NMB1429 or NMB2039 | -
Xanthine transport via diffusion (extracellular to periplasm) | Xanthine [extracellular space] <-> Xanthine [periplasm] | several | - | NMB1429 or NMB2039 | -
XMP transport via diffusion (extracellular to periplasm) | Xanthosine 5'-phosphate [extracellular space] <-> Xanthosine 5'-phosphate [periplasm] | several | - | NMB1429 or NMB2039 | -
Xanthosine transport via diffusion (extracellular to periplasm) | Xanthosine [extracellular space] <-> Xanthosine [periplasm] | several | - | NMB1429 or NMB2039 | -
D-xylose transport via diffusion (extracellular to periplasm) | D-Xylose [extracellular space] <-> D-Xylose [periplasm] | several | - | NMB1429 or NMB2039 | -
L-xylulose transport via diffusion (extracellular to periplasm) | L-Xylulose [extracellular space] <-> L-Xylulose [periplasm] | several | - | NMB1429 or NMB2039 | -
Zinc (Zn+2) transport via diffusion (extracellular to periplasm) | zn2 [extracellular space] <-> zn2 [periplasm] | several | - | NMB1429 or NMB2039 | -